SH3PXD2B (Homo sapiens): relations recorded in Comparative Toxicogenomics Database
Gene-to-gene relations here were derived automatically, often by joining two papers through a shared chemical. They need not mean that one gene acts on the other.

SH3PXD2B is affected by (-)-epigallocatechin 3-gallate [PMID 22079256]; 17beta-estradiol [PMID 19484750, 31614463]; Aflatoxin B2 alpha [PMID 30157460]; CGP 52608 [PMID 28238834]; Cuprizon [PMID 34122009]; FR900359 [PMID 37730182]; N(alpha)-methyl-L-tryptophan [PMID 31054353]; aristolochic acid A [PMID 33212167]; benzatropine [PMID 34122009]; benzo[a]pyrene [PMID 27901495]; bisphenol A [PMID 27685785, 29097150, 35479511, 37567409]; caffeine [PMID 35688186]; calcitriol [PMID 16002434]; cannabidiol [PMID 34122009]; clozapine [PMID 34122009]; cyclosporin A [PMID 20106945]; dicrotophos [PMID 28302478]; doxorubicin [PMID 29803840]; haloperidol [PMID 34122009]; lead(0) [PMID 19921347]; paracetamol [PMID 22230336, 26690555, 29067470, 33387578]; potassium chromate [PMID 22079256]; potassium dichromate [PMID 23718831]; trichostatin A [PMID 28542535].
SH3PXD2B is in a complex with RORA.